Ligand: culmerciclib
Type: synthetic organic, approved drug

Targets:
cyclin dependent kinase 2 [CDK2] (inhibitor, inhibition; pIC50 8.6; human; PMID 38670537)
cyclin dependent kinase 4 [CDK4] (inhibitor, inhibition; pIC50 9.5; human; PMID 38670537)
cyclin dependent kinase 6 [CDK6] (inhibitor, inhibition; pIC50 9.3; human; PMID 38670537)